BRI3-binding protein
KEGG ortholog K28418
Symbol: BRI3BP

[Functional classification]
KEGG Orthology (KO) > Brite Hierarchies > Protein families: signaling and cellular processes > Transporters
Transporters > Other transporters > Pores ion channels

[Genes in model organisms]
Homo sapiens (human): BRI3BP
Mus musculus (house mouse): Bri3bp
Rattus norvegicus (rat): Bri3bp
Danio rerio (zebrafish): bri3bp

[Cross-references]
TC: 1.A.74.2

[References]
Matsuda S et al. BRI3 inhibits amyloid precursor protein processing in a mechanistically distinct manner from its homologue dementia gene BRI2. J Biol Chem 284:15815-25 (2009) doi:10.1074/jbc.M109.006403
Lin L et al. Cloning, tissue expression pattern, and chromosome location of a novel human gene BRI3BP. Biochem Genet 39:369-77 (2001) doi:10.1023/a:1013807518791
